TREM1 signaling pathway
The properties of TREM1 and its emerging role in pain-related diseases. Zhenzhen Fan, et al. Mol Brain. 2025;18(NA). PMC11866596, F1

Schematic representation of the TREM1 signaling pathway. TREM1 and DAP12 form a stable TREM1-DAP12 complex through electrostatic interactions, which recruits SYK and ZAP70, leading to the phosphorylation of the immunoreceptor tyrosine activation motif (ITAM) of DAP12. This activation subsequently activates ERK, JAK/STAT, PI3K, and PLC pathways and regulates the transcription of inflammation-related genes. Additionally, PLC signaling regulates Ca2+ mobilization and gene transcription. TREM1 demonstrates synergy and interacts with TLRs

Text mining of the figure suggests these Homo sapiens genes: GRB2, TREM1, ZAP70, SYK, TRAF6, JAK2, STAT3, CARD9, MYD88
